Regulon: VanR regulon
Organism: Caulobacter segnis ATCC 21756
Source: RegPrecise 3
Regulator type: Transcription factor
Regulation mode: repressor
Size: 3 genes in 2 operons
Method: comparative genomics reconstruction; positions are relative to the first gene's start codon
Biological process: Vanillate utilization
Effector: Vanillate
Regulator family: GntR/Others
Regulator locus tag: Cseg_2339
Regulog: VanR - Caulobacterales

Regulated operons:
Operon vanR
  Sites: ATTGGATCCAAT at -109 (score 5.5); ATTGGATCCAAT at -70 (score 5.5)
  vanR (Cseg_2339): Transcriptional regulator for ferulate or vanillate catabolism, GntR family
Operon vanA-vanB
  Sites: ATTGGATCCAAT at -82 (score 5.5); ATTGGATCCAAT at -43 (score 5.5)
  vanA (Cseg_2340): Vanillate O-demethylase oxygenase subunit (EC 1.14.13.82)
  vanB (Cseg_2341): Vanillate O-demethylase oxidoreductase (EC 1.14.13.-)
